IFN alpha signaling pathway(JAK1 TYK2 STAT1 STAT3) ( IFN alpha signaling(JAK1 TYK2 STAT1 STAT2 STAT3) )

Organism: Homo sapiens
Source: INOH (Pathway Commons 12) IEV_0002261

References, PMID: 15389589, 15561601, 16681834

Steps in order:

Step 1. Binding
Reaction: IFNAR-2 (IFNAR2) [integral component of plasma membrane] + IFNalpha [extracellular] + IFNAR-1 [integral component of plasma membrane] → IFNalpha:JAK1:IFNalphaR:TYK2 [plasma membrane]
Where:
  IFNalpha: any of IFNA5, IFNA21, IFNA7, IFNA10, IFNA2, IFNA1, IFNA16, IFNA4, IFNA6, IFNA17, IFNA14, IFNA8
  IFNAR-1: any of IFNAR1
  IFNalpha:JAK1:IFNalphaR:TYK2 = complex of IFNalpha, JAK1:IFNalphaR:TYK2 {form 1}
  JAK1:IFNalphaR:TYK2 {form 1} = complex of TYK2, IFNalphaR {form 2}, JAK1
  TYK2: any of TYK2
  IFNalphaR {form 2} = complex of IFNAR-1, IFNAR-2 (IFNAR2)
  JAK1: any of JAK1
References, PMID: 12040185, 16681834
Next: step 2

Step 2. Autophosphorylation
Reaction: JAK1 + TYK2 → JAK1_p {phosphorylated} + TYK2_p {phosphorylated}
Takes place in: extrinsic component of cytoplasmic side of plasma membrane
Where:
  JAK1_p: any of JAK1
  TYK2_p: any of TYK2
References, PMID: 15561601, 12040185, 15541651, 9287210
Next: step 3

Step 3. Phosphorylation
Reaction: IFNAR-1 + IFNAR-2 (IFNAR2) → IFNAR-2_p (IFNAR2) {phosphorylated} + IFNAR-1_p {phosphorylated at 466}
Takes place in: integral component of plasma membrane
Enzyme or catalyst: TYK2_p {phosphorylated} [extrinsic component of cytoplasmic side of plasma membrane] | JAK1_p {phosphorylated} [extrinsic component of cytoplasmic side of plasma membrane]
Where:
  IFNAR-1_p: any of IFNAR1
References, PMID: 12040185, 9287210, 15561601
Next: step 7, step 4

Step 4. Binding
Reaction: IFNAR-1_p {phosphorylated at 466} [integral component of plasma membrane] + STAT3 [cytosol] → JAK1:IFNalphaR:TYK2:STAT3 {form 1} [plasma membrane]
Where:
  STAT3: any of STAT3
  JAK1:IFNalphaR:TYK2:STAT3 {form 1} = complex of IFNalphaR {form 1}, TYK2_p {phosphorylated}, JAK1_p {phosphorylated}, STAT3
  IFNalphaR {form 1} = complex of IFNAR-2_p (IFNAR2) {phosphorylated}, IFNAR-1_p {phosphorylated at 466}
References, PMID: 14550502, 15561601
Next: step 5

Step 5. Phosphorylation
Reaction: STAT3 → STAT3_p {phosphorylated at 705}
Takes place in: extrinsic component of cytoplasmic side of plasma membrane
Enzyme or catalyst: TYK2_p {phosphorylated} | JAK1_p {phosphorylated}
Where:
  STAT3_p: any of STAT3
References, PMID: 15561601
Next: step 6

Step 6. Dissociation
Reaction: JAK1:IFNalphaR:TYK2:STAT3 {form 2} [plasma membrane] → STAT3_p {phosphorylated at 705} [cytosol] + JAK1:IFNalphaR:TYK2 {form 2} [plasma membrane]
Where:
  JAK1:IFNalphaR:TYK2:STAT3 {form 2} = complex of JAK1_p {phosphorylated}, IFNalphaR {form 1}, STAT3_p {phosphorylated at 705}, TYK2_p {phosphorylated}
  JAK1:IFNalphaR:TYK2 {form 2} = complex of JAK1_p {phosphorylated}, TYK2_p {phosphorylated}, IFNalphaR {form 1}
References, PMID: 15561601
Next: step 10

Step 7. Binding
Reaction: STAT1 [cytosol] + IFNalphaR {form 1} [integral component of plasma membrane] → JAK1:IFNalphaR:TYK2:STAT1 {form 2} [plasma membrane]
Where:
  STAT1: any of STAT1
  JAK1:IFNalphaR:TYK2:STAT1 {form 2} = complex of STAT1, IFNalphaR {form 1}, JAK1_p {phosphorylated}, TYK2_p {phosphorylated}
References, PMID: 14550502, 15561601
Next: step 8

Step 8. Phosphorylation
Reaction: STAT1 → STAT1_p {phosphorylated at 701}
Takes place in: extrinsic component of cytoplasmic side of plasma membrane
Enzyme or catalyst: JAK1_p {phosphorylated} | TYK2_p {phosphorylated}
Where:
  STAT1_p: any of STAT1
References, PMID: 15561601
Next: step 9

Step 9. Dissociation
Reaction: JAK1:IFNalphaR:TYK2:STAT1 {form 1} [plasma membrane] → STAT1_p {phosphorylated at 701} [cytosol] + JAK1:IFNalphaR:TYK2 {form 2} [plasma membrane]
Where:
  JAK1:IFNalphaR:TYK2:STAT1 {form 1} = complex of TYK2_p {phosphorylated}, STAT1_p {phosphorylated at 701}, JAK1_p {phosphorylated}, IFNalphaR {form 1}
References, PMID: 15561601
Next: step 10

Step 10. Binding
Reaction: STAT1_p {phosphorylated at 701} + STAT3_p {phosphorylated at 705} → STAT3:STAT1 heterodimer
Takes place in: cytosol
Where:
  STAT3:STAT1 heterodimer = complex of STAT3_p {phosphorylated at 705}, STAT1_p {phosphorylated at 701}
References, PMID: 15561601, 15389589
Next: step 11

Step 11. Translocation
Reaction: STAT3:STAT1 heterodimer [cytosol] → STAT3:STAT1 heterodimer [nucleus]
References, PMID: 15561601
Next: step 12

Step 12. Binding
Reaction: responsive element (DNA) [chromatin] + STAT3:STAT1 heterodimer [nucleus] → STAT1:STAT3:responsive element [nucleus]
Where:
  responsive element (DNA): any of IGS_0000021, IGS_0000019, IGS_0000018
  STAT1:STAT3:responsive element = complex of responsive element (DNA), STAT3:STAT1 heterodimer
References, PMID: 15561601

Members (21): IFNA1, IFNA10, IFNA14, IFNA16, IFNA17, IFNA2, IFNA21, IFNA4, IFNA5, IFNA6, IFNA7, IFNA8, IFNAR1, IFNAR2, IGS_0000018, IGS_0000019, IGS_0000021, JAK1, STAT1, STAT3, TYK2